MIR4483 (Homo sapiens): relations recorded in Comparative Toxicogenomics Database

MIR4483 is affected by decabromodiphenyl ether [PMID 34166751]; sodium arsenite [PMID 28972549].